Tetrahydrofolate interconversion in Actinobacillus pleuropneumoniae serotype 3 (strain JL03)

Class: One-carbon metabolism

Member: Bifunctional protein FolD, gene folD (APJL_0909), UniProt B0BPI2, EC 1.5.1.5, 3.5.4.9
  (6R)-5,10-methylene-5,6,7,8-tetrahydrofolate + NADP(+) = (6R)-5,10-methenyltetrahydrofolate + NADPH [RHEA:22812]
  (6R)-5,10-methenyltetrahydrofolate + H2O = (6R)-10-formyltetrahydrofolate + H(+) [RHEA:23700]
  Function: Catalyzes the oxidation of 5,10-methylenetetrahydrofolate to 5,10-methenyltetrahydrofolate and then the hydrolysis of 5,10-methenyltetrahydrofolate to 10-formyltetrahydrofolate.
  Evidence for the pathway: by sequence model
Member: Serine hydroxymethyltransferase, gene glyA (APJL_0212), UniProt B0BSL4, EC 2.1.2.1
  (6R)-5,10-methylene-5,6,7,8-tetrahydrofolate + glycine + H2O = (6S)-5,6,7,8-tetrahydrofolate + L-serine [RHEA:15481]
  Cofactors: pyridoxal 5'-phosphate
  Location: Cytoplasm
  Function: Catalyzes the reversible interconversion of serine and glycine with tetrahydrofolate (THF) serving as the one-carbon carrier. This reaction serves as the major source of one-carbon groups required for the biosynthesis of purines, thymidylate, methionine, and other important biomolecules. Also exhibits THF-independent aldolase activity toward beta-hydroxyamino acids, producing glycine and aldehydes, via a retro-aldol mechanism.
  Evidence for the pathway: by sequence model
